Organism: Sus scrofa (Pig)

Member: Carnitine O-palmitoyltransferase 1, muscle isoform, gene CPT1B, UniProt Q8HY46, EC 2.3.1.21
  (R)-carnitine + hexadecanoyl-CoA => O-hexadecanoyl-(R)-carnitine + CoA [RHEA:12661]
  Location: Mitochondrion outer membrane; Multi-pass membrane protein
  Function: Catalyzes the transfer of the acyl group of long-chain fatty acid-CoA conjugates onto carnitine, an essential step for the mitochondrial uptake of long-chain fatty acids and their subsequent beta-oxidation in the mitochondrion.
Member: Hydroxyacyl-coenzyme A dehydrogenase, mitochondrial, gene HADH, UniProt P00348, EC 1.1.1.35
  a (3S)-3-hydroxyacyl-CoA + NAD(+) = a 3-oxoacyl-CoA + NADH + H(+) [RHEA:22432] PMID:9593854
  (3S)-3-hydroxybutanoyl-CoA + NAD(+) = acetoacetyl-CoA + NADH + H(+) [RHEA:30799] PMID:2817332
  (3S)-hydroxydecanoyl-CoA + NAD(+) = 3-oxodecanoyl-CoA + NADH + H(+) [RHEA:31187] PMID:2817332
  (3S)-hydroxyhexadecanoyl-CoA + NAD(+) = 3-oxohexadecanoyl-CoA + NADH + H(+) [RHEA:31159] PMID:2817332
  Location: Mitochondrion matrix
  Evidence for the pathway: curator inference
Member: Trifunctional enzyme subunit alpha, mitochondrial, gene HADHA, UniProt Q29554, EC 2.3.1.-, 4.2.1.17, 1.1.1.211
  a (2E)-enoyl-CoA + H2O => a (3S)-3-hydroxyacyl-CoA [RHEA:16105]
  a long-chain (3S)-3-hydroxy fatty acyl-CoA + NAD(+) => a long-chain 3-oxo-fatty acyl-CoA + NADH + H(+) [RHEA:52656]
  1'-[1,2-diacyl-sn-glycero-3-phospho],3'-[1-acyl-sn-glycero-3-phospho]-glycerol + an acyl-CoA => a cardiolipin + CoA [RHEA:35839]
  (2E)-eicosenoyl-CoA + H2O => (3S)-hydroxyeicosanoyl-CoA [RHEA:78591]
  (2E)-octadecenoyl-CoA + H2O => (3S)-hydroxyoctadecanoyl-CoA [RHEA:78603]
  (2E)-hexadecenoyl-CoA + H2O => (3S)-hydroxyhexadecanoyl-CoA [RHEA:31163]
  (2E)-tetradecenoyl-CoA + H2O => (3S)-hydroxytetradecanoyl-CoA [RHEA:31171]
  (2E)-dodecenoyl-CoA + H2O => (3S)-3-hydroxydodecanoyl-CoA [RHEA:31075]
  (2E)-decenoyl-CoA + H2O => (3S)-hydroxydecanoyl-CoA [RHEA:31191]
  (2E)-octenoyl-CoA + H2O => (3S)-hydroxyoctanoyl-CoA [RHEA:31199]
  (2E)-hexenoyl-CoA + H2O => (3S)-hydroxyhexanoyl-CoA [RHEA:30547]
  (2E,11Z)-eicosadienoyl-CoA + H2O => (3S)-hydroxy-(11Z)-eicosenoyl-CoA [RHEA:83067]
  (2E,9Z)-octadecadienoyl-CoA + H2O => (3S)-hydroxy-(9Z-octadecenoyl)-CoA [RHEA:47424]
  (2E,7Z)-hexadecadienoyl-CoA + H2O => (3S)-hydroxy-(7Z-hexadecenoyl)-CoA [RHEA:47436]
  (2E,5Z)-tetradecadienoyl-CoA + H2O => (3S)-hydroxy-(5Z-tetradecenoyl)-CoA [RHEA:47452]
  (2E,11Z)-octadecadienoyl-CoA + H2O => (3S)-hydroxy-(11Z)-octadecenoyl-CoA [RHEA:83027]
  (2E,9Z)-hexadecadienoyl-CoA + H2O => (3S)-hydroxy-(9Z-hexadecenoyl)-CoA [RHEA:82923]
  (2E,7Z)-tetradecadienoyl-CoA + H2O => (3S)-hydroxy-(7Z)-tetradecenoyl-CoA [RHEA:82995]
  (2E,5Z)-dodecadienoyl-CoA + H2O => (3S)-hydroxy-(5Z)-dodecenoyl-CoA [RHEA:82959]
  (2E,6Z)-hexadecadienoyl-CoA + H2O => (3S)-hydroxy-(6Z)-hexadecenoyl-CoA [RHEA:83147]
  (2E,6Z)-octadecadienoyl-CoA + H2O => (3S)-hydroxy-(6Z)-octadecenoyl-CoA [RHEA:83211]
  (2E,9Z)-eicosadienoyl-CoA + H2O => (3S)-hydroxy-(9Z)-eicosenoyl-CoA [RHEA:83359]
  (2E,7Z)-octadecadienoyl-CoA + H2O => (3S)-hydroxy-(7Z)-octadecenoyl-CoA [RHEA:83375]
  (2E,5Z)-hexadecadienoyl-CoA + H2O => (3S)-hydroxy-(5Z)-hexadecenoyl-CoA [RHEA:83391]
  (2E,9Z,12Z)-octadecatrienoyl-CoA + H2O => (3S)-hydroxy-(9Z,12Z)-octadecadienoyl-CoA [RHEA:84395]
  (2E,7Z,10Z)-hexadecatrienoyl-CoA + H2O => (3S)-hydroxy-(7Z,10Z)-hexadecadienoyl-CoA [RHEA:84399]
  (2E,8Z)-tetradecadienoyl-CoA + H2O => (3S)-hydroxy-(8Z)-tetradecenoyl-CoA [RHEA:84403]
  (2E,6Z)-dodecadienoyl-CoA + H2O => (3S)-hydroxy-(6Z)-dodecenoyl-CoA [RHEA:84407]
  (2E,9Z,12Z,15Z)-octadecatetraenoyl-CoA + H2O => (3S)-hydroxy-(9Z,12Z,15Z)-octadecatrienoyl-CoA [RHEA:84627]
  (2E,7Z,10Z,13Z)-hexadecatetraenoyl-CoA + H2O => (3S)-hydroxy-(7Z,10Z,13Z)-hexadecatrienoyl-CoA [RHEA:84631]
  (2E,8Z,11Z)-tetradecatrienoyl-CoA + H2O => (3S)-hydroxy-(8Z,11Z)-tetradecadienoyl-CoA [RHEA:84655]
  (2E,6Z,9Z)-dodecatrienoyl-CoA + H2O => (3S)-hydroxy-(6Z,9Z)-dodecadienoyl-CoA [RHEA:84659]
  (2E,7Z)-decadienoyl-CoA + H2O => (3S)-hydroxy-(7Z)-decenoyl-CoA [RHEA:84663]
  (2E,6Z,9Z,12Z)-octadecatetraenoyl-CoA + H2O => (3S)-hydroxy-(6Z,9Z,12Z)-octadecatrienoyl-CoA [RHEA:84667]
  (2E,6Z,9Z,12Z,15Z)-octadecapentaenoyl-CoA + H2O => (3S)-hydroxy-(6Z,9Z,12Z,15Z)-octadecatetraenoyl-CoA [RHEA:85127]
  (3S)-hydroxyeicosanoyl-CoA + NAD(+) => 3-oxoeicosanoyl-CoA + NADH + H(+) [RHEA:78731]
  (3S)-hydroxyoctadecanoyl-CoA + NAD(+) => 3-oxooctadecanoyl-CoA + NADH + H(+) [RHEA:78739]
  (3S)-hydroxyhexadecanoyl-CoA + NAD(+) => 3-oxohexadecanoyl-CoA + NADH + H(+) [RHEA:31159]
  (3S)-hydroxytetradecanoyl-CoA + NAD(+) => 3-oxotetradecanoyl-CoA + NADH + H(+) [RHEA:31167]
  (3S)-3-hydroxydodecanoyl-CoA + NAD(+) => 3-oxododecanoyl-CoA + NADH + H(+) [RHEA:31179]
  (3S)-hydroxydecanoyl-CoA + NAD(+) => 3-oxodecanoyl-CoA + NADH + H(+) [RHEA:31187]
  (3S)-hydroxyoctanoyl-CoA + NAD(+) => 3-oxooctanoyl-CoA + NADH + H(+) [RHEA:31195]
  (3S)-hydroxyhexanoyl-CoA + NAD(+) => 3-oxohexanoyl-CoA + NADH + H(+) [RHEA:31143]
  (3S)-hydroxy-(11Z)-eicosenoyl-CoA + NAD(+) => 3-oxo-(11Z)-eicosenoyl-CoA + NADH + H(+) [RHEA:83079]
  (3S)-hydroxy-(9Z-octadecenoyl)-CoA + NAD(+) => 3-oxo-(9Z-octadecenoyl)-CoA + NADH + H(+) [RHEA:47428]
  (3S)-hydroxy-(7Z-hexadecenoyl)-CoA + NAD(+) => 3-oxo-(7Z-hexadecenoyl)-CoA + NADH + H(+) [RHEA:47440]
  (3S)-hydroxy-(5Z-tetradecenoyl)-CoA + NAD(+) => 3-oxo-(5Z-tetradecenoyl)-CoA + NADH + H(+) [RHEA:47456]
  (3S)-hydroxy-(11Z)-octadecenoyl-CoA + NAD(+) => 3-oxo-(11Z)-octadecenoyl-CoA + NADH + H(+) [RHEA:83031]
  (3S)-hydroxy-(9Z-hexadecenoyl)-CoA + NAD(+) => 3-oxo-(9Z-hexadecenoyl)-CoA + NADH + H(+) [RHEA:82931]
  (3S)-hydroxy-(7Z)-tetradecenoyl-CoA + NAD(+) => 3-oxo-(7Z)-tetradecenoyl-CoA + NADH + H(+) [RHEA:82999]
  (3S)-hydroxy-(5Z)-dodecenoyl-CoA + NAD(+) => 3-oxo-(5Z)-dodecenoyl-CoA + NADH + H(+) [RHEA:83003]
  (3S)-hydroxy-(6Z)-hexadecenoyl-CoA + NAD(+) => 3-oxo-(6Z)-hexadecenoyl-CoA + NADH + H(+) [RHEA:83139]
  (3S)-hydroxy-(6Z)-octadecenoyl-CoA + NAD(+) => 3-oxo-(6Z)-octadecenoyl-CoA + NADH + H(+) [RHEA:83215]
  (3S)-hydroxy-(9Z)-eicosenoyl-CoA + NAD(+) => 3-oxo-(9Z)-eicosenoyl-CoA + NADH + H(+) [RHEA:83363]
  (3S)-hydroxy-(7Z)-octadecenoyl-CoA + NAD(+) => 3-oxo-(7Z)-octadecenoyl-CoA + NADH + H(+) [RHEA:83379]
  (3S)-hydroxy-(5Z)-hexadecenoyl-CoA + NAD(+) => 3-oxo-(5Z)-hexadecenoyl-CoA + NADH + H(+) [RHEA:83395]
  (3S)-hydroxy-(9Z,12Z)-octadecadienoyl-CoA + NAD(+) => 3-oxo-(9Z,12Z)-octadecadienoyl-CoA + NADH + H(+) [RHEA:84427]
  (3S)-hydroxy-(7Z,10Z)-hexadecadienoyl-CoA + NAD(+) => 3-oxo-(7Z,10Z)-hexadecadienoyl-CoA + NADH + H(+) [RHEA:84411]
  (3S)-hydroxy-(8Z)-tetradecenoyl-CoA + NAD(+) => 3-oxo-(8Z)-tetradecenoyl-CoA + NADH + H(+) [RHEA:84415]
  (3S)-hydroxy-(6Z)-dodecenoyl-CoA + NAD(+) => 3-oxo-(6Z)-dodecenoyl-CoA + NADH + H(+) [RHEA:84419]
  (3S)-hydroxy-(9Z,12Z,15Z)-octadecatrienoyl-CoA + NAD(+) => 3-oxo-(9Z,12Z,15Z)-octadecatrienoyl-CoA + NADH + H(+) [RHEA:84671]
  (3S)-hydroxy-(7Z,10Z,13Z)-hexadecatrienoyl-CoA + NAD(+) => 3-oxo-(7Z,10Z,13Z)-hexadecatrienoyl-CoA + NADH + H(+) [RHEA:84675]
  (3S)-hydroxy-(8Z,11Z)-tetradecadienoyl-CoA + NAD(+) => 3-oxo-(8Z,11Z)-tetradecadienoyl-CoA + NADH + H(+) [RHEA:84679]
  (3S)-hydroxy-(6Z,9Z)-dodecadienoyl-CoA + NAD(+) => 3-oxo-(6Z,9Z)-dodecadienoyl-CoA + NADH + H(+) [RHEA:84683]
  (3S)-hydroxy-(7Z)-decenoyl-CoA + NAD(+) => 3-oxo-(7Z)-decenoyl-CoA + NADH + H(+) [RHEA:84687]
  (3S)-hydroxy-(6Z,9Z,12Z)-octadecatrienoyl-CoA + NAD(+) => 3-oxo-(6Z,9Z,12Z)-octadecatrienoyl-CoA + NADH + H(+) [RHEA:84691]
  (3S)-hydroxy-(6Z,9Z,12Z,15Z)-octadecatetraenoyl-CoA + NAD(+) => 3-oxo-(6Z,9Z,12Z,15Z)-octadecatetraenoyl-CoA + NADH + H(+) [RHEA:85131]
  1'-[1,2-di-(9Z,12Z-octadecadienoyl)-sn-glycero-3-phospho]-3'-[1-(9Z,12Z-octadecadienoyl)-sn-glycero-3-phospho]-glycerol + hexadecanoyl-CoA => 1'-[1,2-di-(9Z,12Z-octadecadienoyl)-sn-glycero-3-phospho]-3'-[1-(9Z,12Z-octadecadienoyl)-2-hexadecanoyl-sn-glycero-3-phospho]-glycerol + CoA [RHEA:43680]
  1'-[1,2-di-(9Z,12Z-octadecadienoyl)-sn-glycero-3-phospho]-3'-[1-(9Z,12Z-octadecadienoyl)-sn-glycero-3-phospho]-glycerol + (9Z)-octadecenoyl-CoA => 1'-[1,2-di-(9Z,12Z-octadecadienoyl)-sn-glycero-3-phospho]-3'-[1-(9Z,12Z-octadecadienoyl)-2-(9Z-octadecenoyl)-sn-glycero-3-phospho]-glycerol + CoA [RHEA:43676]
  1'-[1,2-di-(9Z,12Z-octadecadienoyl)-sn-glycero-3-phospho]-3'-[1-(9Z,12Z-octadecadienoyl)-sn-glycero-3-phospho]-glycerol + (9Z,12Z)-octadecadienoyl-CoA => 1',3'-bis-[1,2-di-(9Z,12Z-octadecadienoyl)-sn-glycero-3-phospho]-glycerol + CoA [RHEA:43672]
  Location: Mitochondrion. Mitochondrion inner membrane
  Function: Mitochondrial trifunctional enzyme catalyzes the last three of the four reactions of the mitochondrial beta-oxidation pathway. The mitochondrial beta-oxidation pathway is the major energy-producing process in tissues and is performed through cycles of four consecutive reactions. Each beta-oxidation cycle shortens the fatty acyl-CoA by two carbons, yielding one acetyl-CoA (for the citric acid cycle), one FADH(2), and one NADH (which donate electrons to the respiratory chain for ATP production). These cycles repeat until the chain is fully degraded to acetyl-CoA units. Among the enzymes involved in this pathway, the trifunctional protein--responsible for the hydration, dehydrogenation, and thiolysis steps, shows specificity for long-chain fatty acids, such as those from dietary and stored fats. Mitochondrial trifunctional enzyme is a heterotetrameric complex composed of two proteins, the trifunctional enzyme subunit alpha/HADHA described here carries the 2,3-enoyl-CoA hydratase and the 3-hydroxyacyl-CoA dehydrogenase activities while the trifunctional enzyme subunit beta/HADHB bears the 3-ketoacyl-CoA thiolase activity. These activities have been experimentally confirmed on a few substrates derived from beta-oxidation of long-chain saturated fatty acids such as palmitate (hexadecanoate) and laurate (dodecanoate). In addition, based on its established catalytic mechanism, and combined genetic interaction or mutant phenotype evidence, it is predicted to act also on other substrates, including long-chain unsaturated fatty acids such as oleate (9Z-octadecenoate), linoleate (9Z,12Z-octadecadienoate), linolenate (9Z,12Z,15Z-octadecatrienoate), and others. Independently of subunit beta, HADHA also exhibits a cardiolipin acyltransferase activity that participates in cardiolipin remodeling; cardiolipin is a major mitochondrial membrane phospholipid. HADHA may act downstream of Tafazzin/TAZ, that remodels monolysocardiolipin (MLCL) to a cardiolipin intermediate, and then HADHA may continue to remodel this species into mature tetralinoleoyl-cardiolipin. Has also been proposed to act directly on MLCL; capable of acylating MLCL using different acyl-CoA substrates, with highest activity for oleoyl-CoA.
  Evidence for the pathway: by similarity

Pathway: fatty acid beta-oxidation (lipid metabolism) in Sus scrofa (Pig).
